alpha-Cellobiose (cpd03844) in ModelSEED biochemistry

formula C12H22O11, charge 0, mass 342.0; SMILES OC[C@H]1O[C@@H](O[C@H]2[C@H](O)[C@@H](O)[C@@H](O)O[C@@H]2CO)[C@H](O)[C@@H](O)[C@@H]1O; InChIKey GUBGYTABKSRVRQ-MFRLZQSSSA-N

Synonyms: 1-beta-D-Glucopyranosyl-4-alpha-D-glucopyranose; 4-O-beta-D-glucopyranosyl-alpha-D-glucopyranose; alpha-D-cellobiose; beta-D-glucosyl-(1->4)-alpha-D-glucose

KEGG C06421; MetaCyc CPD-15976

Formed in:
- H2O + Cellotriose <=> alpha-Cellobiose + alpha-D-Glucose (rxn15202, EC 3.2.1.74)
- H2O => alpha-Cellobiose (rxn15376, EC 3.2.1.4)
Consumed in:
- H2O + alpha-Cellobiose <=> 2 alpha-D-Glucose (rxn15033, EC 3.2.1.21)
- Phosphate + alpha-Cellobiose <=> Glucose-1-phosphate + alpha-D-Glucose (rxn15097, EC 2.4.1.20)
- ATP + alpha-Cellobiose <=> ADP + H+ + cellobiose 6-phoshate (rxn15195, EC 2.7.1.85)
- O2 + alpha-Cellobiose => H2O2 + Cellobiose-1,5-lactone (rxn15197, EC 1.1.99.18)
- alpha-Cellobiose + A <=> Cellobiose-1,5-lactone + AH2 (rxn15199, EC 1.1.99.18)
- alpha-Cellobiose <=> D-Glucosyl-D-mannose (rxn15205, EC 5.1.3.11)
- alpha-Cellobiose + C15602 <=> Cellobiose-1,5-lactone + p-Hydroquinone (rxn15322, EC 1.1.99.18)
- H+ [inside] + alpha-Cellobiose [outside] + PTSH-PHOSPHORYLATED [inside] <=> Protein-Histidines [inside] + 6-phospho-beta-D-glucosyl-(1,4)-alpha-D-glucose [inside] (rxn47010)